MNXR199002: salicylate--[aryl-carrier protein] ligase

Reaction: Salicyl-[peptidyl-carrier protein] + AMP = Peptidyl-carrier protein + 2-hydroxybenzoyl-5'-AMP
Not balanced or not checked.
Compounds:
- Salicyl-[peptidyl-carrier protein] (MNXM1562488; keggC:C22394), C7H5O2S*, charge 0, SMILES [*]SC(=O)C1=C(O)C=CC=C1
- AMP (MNXM728294; chebi:456215), C10H12N5O7P, charge -2, SMILES NC1=NC=NC2=C1N=CN2[C@@H]1O[C@H](COP(=O)([O-])[O-])[C@@H](O)[C@H]1O
- Peptidyl-carrier protein (MNXM162583; keggC:C21097), H4S*, charge 0, SMILES [H]S[*]([H])([H])[H]
- 2-hydroxybenzoyl-5'-AMP (MNXM7760; chebi:86458), C17H17N5O9P, charge -1, SMILES NC1=NC=NC2=C1N=CN2[C@@H]1O[C@H](COP(=O)([O-])OC(=O)C2=C(O)C=CC=C2)[C@@H](O)[C@H]1O
EC numbers: 6.2.1.61 (salicylate--[aryl-carrier protein] ligase)

The same reaction in each source database:
- KEGG R12804: (Salicyl)adenylate + Peptidyl-carrier protein <=> AMP + Salicyl-[peptidyl-carrier protein]
